1-Methyl-3-isobutylxanthine (part 10 of 34)
Homo sapiens, Comparative Toxicogenomics Database, MeSH D015056

- [INS protein co-treated with Dexamethasone co-treated with 1-Methyl-3-isobutylxanthine co-treated with Indomethacin co-treated with bisphenol A] results in increased expression of EPC1 mRNA (PMID 28628672)
- [INS protein co-treated with Dexamethasone co-treated with 1-Methyl-3-isobutylxanthine co-treated with Indomethacin co-treated with bisphenol S] results in decreased expression of EPHA4 mRNA (PMID 28628672)
- [INS protein co-treated with Dexamethasone co-treated with 1-Methyl-3-isobutylxanthine co-treated with Indomethacin co-treated with bisphenol A] results in increased expression of EPHB6 mRNA (PMID 28628672)
- [INS protein co-treated with Dexamethasone co-treated with 1-Methyl-3-isobutylxanthine co-treated with Indomethacin co-treated with bisphenol F] results in increased expression of EPHB6 mRNA (PMID 28628672)
- [INS protein co-treated with Dexamethasone co-treated with 1-Methyl-3-isobutylxanthine co-treated with Indomethacin co-treated with bisphenol A] results in increased expression of EPHX1 mRNA (PMID 28628672)
- [INS protein co-treated with Dexamethasone co-treated with 1-Methyl-3-isobutylxanthine co-treated with Indomethacin co-treated with bisphenol F] results in increased expression of EPHX1 mRNA (PMID 28628672)
- [INS protein co-treated with Dexamethasone co-treated with 1-Methyl-3-isobutylxanthine co-treated with Indomethacin co-treated with bisphenol S] results in increased expression of EPHX1 mRNA (PMID 28628672)
- [INS protein co-treated with Dexamethasone co-treated with 1-Methyl-3-isobutylxanthine co-treated with Indomethacin co-treated with bisphenol F] results in decreased expression of EPS8 mRNA (PMID 28628672)
- [INS protein co-treated with Dexamethasone co-treated with 1-Methyl-3-isobutylxanthine co-treated with Indomethacin co-treated with bisphenol S] results in decreased expression of EPS8 mRNA (PMID 28628672)
- [INS protein co-treated with Dexamethasone co-treated with 1-Methyl-3-isobutylxanthine co-treated with Indomethacin co-treated with bisphenol F] results in increased expression of ERAL1 mRNA (PMID 28628672)
- [INS protein co-treated with Dexamethasone co-treated with 1-Methyl-3-isobutylxanthine co-treated with Indomethacin co-treated with bisphenol F] results in increased expression of ERBB2 mRNA (PMID 28628672)
- [INS protein co-treated with Dexamethasone co-treated with 1-Methyl-3-isobutylxanthine co-treated with Indomethacin co-treated with bisphenol A] results in increased expression of ERCC4 mRNA (PMID 28628672)
- [INS protein co-treated with Dexamethasone co-treated with 1-Methyl-3-isobutylxanthine co-treated with Indomethacin co-treated with bisphenol F] results in increased expression of ERCC4 mRNA (PMID 28628672)
- [INS protein co-treated with Dexamethasone co-treated with 1-Methyl-3-isobutylxanthine co-treated with Indomethacin co-treated with bisphenol F] results in increased expression of ERH mRNA (PMID 28628672)
- [INS protein co-treated with Dexamethasone co-treated with 1-Methyl-3-isobutylxanthine co-treated with Indomethacin co-treated with bisphenol F] results in increased expression of ERI3 mRNA (PMID 28628672)
- [INS protein co-treated with Dexamethasone co-treated with 1-Methyl-3-isobutylxanthine co-treated with Indomethacin co-treated with bisphenol F] results in increased expression of ERLIN2 mRNA (PMID 28628672)
- [INS protein co-treated with Dexamethasone co-treated with 1-Methyl-3-isobutylxanthine co-treated with Indomethacin co-treated with bisphenol F] results in decreased expression of ERMARD mRNA (PMID 28628672)
- [INS protein co-treated with Dexamethasone co-treated with 1-Methyl-3-isobutylxanthine co-treated with Indomethacin co-treated with bisphenol S] results in increased expression of ERO1A mRNA (PMID 28628672)
- [INS protein co-treated with Dexamethasone co-treated with 1-Methyl-3-isobutylxanthine co-treated with Indomethacin co-treated with bisphenol A] results in increased expression of ERP29 mRNA (PMID 28628672)
- [Vitamin D co-treated with bisphenol A co-treated with 1-Methyl-3-isobutylxanthine co-treated with Dexamethasone co-treated with INS protein] results in increased expression of ESR2 protein (PMID 33836827)
- [INS protein co-treated with Dexamethasone co-treated with 1-Methyl-3-isobutylxanthine co-treated with Indomethacin co-treated with bisphenol A] results in decreased expression of ESYT1 mRNA (PMID 28628672)
- [INS protein co-treated with Dexamethasone co-treated with 1-Methyl-3-isobutylxanthine co-treated with Indomethacin co-treated with bisphenol F] results in decreased expression of ETFA mRNA (PMID 28628672)
- [INS protein co-treated with Dexamethasone co-treated with 1-Methyl-3-isobutylxanthine co-treated with Indomethacin co-treated with bisphenol A] results in decreased expression of ETS2 mRNA (PMID 28628672)
- [INS protein co-treated with Dexamethasone co-treated with 1-Methyl-3-isobutylxanthine co-treated with Indomethacin co-treated with bisphenol S] results in increased expression of ETV5 mRNA (PMID 28628672)
- [INS protein co-treated with Dexamethasone co-treated with 1-Methyl-3-isobutylxanthine co-treated with Indomethacin co-treated with bisphenol A] results in decreased expression of EVA1A mRNA (PMID 28628672)
- [INS protein co-treated with Dexamethasone co-treated with 1-Methyl-3-isobutylxanthine co-treated with Indomethacin co-treated with bisphenol S] results in decreased expression of EVA1A mRNA (PMID 28628672)
- [INS protein co-treated with Dexamethasone co-treated with 1-Methyl-3-isobutylxanthine co-treated with Indomethacin] results in decreased expression of EVA1A mRNA (PMID 28628672)
- [INS protein co-treated with Dexamethasone co-treated with 1-Methyl-3-isobutylxanthine co-treated with Indomethacin co-treated with bisphenol A] results in increased expression of EVI2A mRNA (PMID 28628672)
- [INS protein co-treated with Dexamethasone co-treated with 1-Methyl-3-isobutylxanthine co-treated with Indomethacin co-treated with bisphenol F] results in decreased expression of EXOC3 mRNA (PMID 28628672)
- [INS protein co-treated with Dexamethasone co-treated with 1-Methyl-3-isobutylxanthine co-treated with Indomethacin co-treated with bisphenol S] results in decreased expression of EXOC3 mRNA (PMID 28628672)
- [INS protein co-treated with Dexamethasone co-treated with 1-Methyl-3-isobutylxanthine co-treated with Indomethacin co-treated with bisphenol S] results in decreased expression of EXOC7 mRNA (PMID 28628672)
- [INS protein co-treated with Dexamethasone co-treated with 1-Methyl-3-isobutylxanthine co-treated with Indomethacin co-treated with bisphenol A] results in increased expression of EXOC8 mRNA (PMID 28628672)
- [INS protein co-treated with Dexamethasone co-treated with 1-Methyl-3-isobutylxanthine co-treated with Indomethacin co-treated with bisphenol F] results in increased expression of EXOC8 mRNA (PMID 28628672)
- [INS protein co-treated with Dexamethasone co-treated with 1-Methyl-3-isobutylxanthine co-treated with Indomethacin co-treated with bisphenol S] results in increased expression of EXOC8 mRNA (PMID 28628672)
- [INS protein co-treated with Dexamethasone co-treated with 1-Methyl-3-isobutylxanthine co-treated with Indomethacin co-treated with bisphenol F] results in increased expression of EXOSC3 mRNA (PMID 28628672)
- [INS protein co-treated with Dexamethasone co-treated with 1-Methyl-3-isobutylxanthine co-treated with Indomethacin co-treated with bisphenol F] results in increased expression of EXT2 mRNA (PMID 28628672)
- [INS protein co-treated with Dexamethasone co-treated with 1-Methyl-3-isobutylxanthine co-treated with Indomethacin co-treated with bisphenol A] results in increased expression of EYA3 mRNA (PMID 28628672)
- [INS protein co-treated with Dexamethasone co-treated with 1-Methyl-3-isobutylxanthine co-treated with Indomethacin co-treated with bisphenol A] results in increased expression of F11R mRNA (PMID 28628672)
- 1-Methyl-3-isobutylxanthine inhibits the reaction [F2 protein results in increased uptake of Manganese] (PMID 2125206)
- [INS protein co-treated with Dexamethasone co-treated with 1-Methyl-3-isobutylxanthine co-treated with Indomethacin co-treated with bisphenol S] results in decreased expression of F8A1 mRNA (PMID 28628672)
- [17 alpha-Hydroxyprogesterone Caproate co-treated with Rosiglitazone co-treated with 1-Methyl-3-isobutylxanthine co-treated with INS protein] results in increased expression of FABP4 protein (PMID 29782964)
- [17-alpha-Hydroxyprogesterone co-treated with Rosiglitazone co-treated with 1-Methyl-3-isobutylxanthine co-treated with INS protein] results in increased expression of FABP4 protein (PMID 29782964)
- [1-Methyl-3-isobutylxanthine co-treated with Dexamethasone co-treated with INS protein] results in increased expression of FABP4 mRNA (PMID 26200599)
- [1-Methyl-3-isobutylxanthine co-treated with INS protein co-treated with bis(2-ethylhexyl) 2,3,4,5-tetrabromophthalate] results in increased expression of FABP4 mRNA (PMID 28437481)
- [1-Methyl-3-isobutylxanthine co-treated with INS protein co-treated with Dexamethasone] results in increased expression of FABP4 mRNA (PMID 28437481)
- [1-Methyl-3-isobutylxanthine co-treated with INS protein co-treated with Dexamethasone] results in increased expression of FABP4 protein (PMID 28437481)
- [1-Methyl-3-isobutylxanthine co-treated with INS protein co-treated with Firemaster 550] results in increased expression of FABP4 mRNA (PMID 28437481)
- [1-Methyl-3-isobutylxanthine co-treated with INS protein co-treated with Firemaster 550] results in increased expression of FABP4 protein (PMID 28437481)
- [1-Methyl-3-isobutylxanthine co-treated with INS protein co-treated with triphenyl phosphate analog] results in increased expression of FABP4 mRNA (PMID 28437481)
- [1-Methyl-3-isobutylxanthine co-treated with INS protein co-treated with triphenyl phosphate analog] results in increased expression of FABP4 protein (PMID 28437481)
- [1-Methyl-3-isobutylxanthine co-treated with INS protein co-treated with triphenyl phosphate] results in increased expression of FABP4 mRNA (PMID 28437481)
- [1-Methyl-3-isobutylxanthine co-treated with INS protein co-treated with triphenyl phosphate] results in increased expression of FABP4 protein (PMID 28437481)
- [1-Methyl-3-isobutylxanthine co-treated with INS protein co-treated with Troglitazone] results in increased expression of FABP4 mRNA (PMID 28437481)
- [1-Methyl-3-isobutylxanthine co-treated with INS protein co-treated with Troglitazone] results in increased expression of FABP4 protein (PMID 28437481)
- [1-Methyl-3-isobutylxanthine co-treated with Troglitazone co-treated with INS protein] results in increased expression of FABP4 mRNA (PMID 27003841)
- 2-chloro-5-nitrobenzanilide inhibits the reaction [[1-Methyl-3-isobutylxanthine co-treated with INS protein co-treated with triphenyl phosphate analog] results in increased expression of FABP4 mRNA] (PMID 28437481)
- 2-chloro-5-nitrobenzanilide inhibits the reaction [[1-Methyl-3-isobutylxanthine co-treated with INS protein co-treated with triphenyl phosphate] results in increased expression of FABP4 mRNA] (PMID 28437481)
- 2-chloro-5-nitrobenzanilide inhibits the reaction [[1-Methyl-3-isobutylxanthine co-treated with INS protein co-treated with Troglitazone] results in increased expression of FABP4 mRNA] (PMID 28437481)
- 2-chloro-5-nitrobenzanilide inhibits the reaction [[Dexamethasone co-treated with Rosiglitazone co-treated with 1-Methyl-3-isobutylxanthine co-treated with INS protein] results in increased expression of FABP4 protein] (PMID 29782964)
- aloe emodin inhibits the reaction [1-Methyl-3-isobutylxanthine results in increased expression of FABP4 mRNA] (PMID 22645054)
- avobenzone promotes the reaction [[Dexamethasone co-treated with 1-Methyl-3-isobutylxanthine co-treated with INS protein] results in increased expression of FABP4 mRNA] (PMID 31016361)
- avobenzone promotes the reaction [[Glucose co-treated with Dexamethasone co-treated with 1-Methyl-3-isobutylxanthine co-treated with INS1 protein] results in increased expression of FABP4 mRNA] (PMID 32407875)
- [Bismuth affects the susceptibility to [INS protein co-treated with Dexamethasone co-treated with Indomethacin co-treated with 1-Methyl-3-isobutylxanthine]] which results in decreased expression of FABP4 mRNA (PMID 34560244)
- [bisphenol F co-treated with Dexamethasone co-treated with 1-Methyl-3-isobutylxanthine co-treated with INS protein] affects the expression of FABP4 protein (PMID 33865937)
- [bisphenol F co-treated with Dexamethasone co-treated with 1-Methyl-3-isobutylxanthine co-treated with INS protein] results in increased expression of FABP4 mRNA (PMID 33865937)
- [bisphenol S co-treated with Dexamethasone co-treated with 1-Methyl-3-isobutylxanthine co-treated with INS protein] results in increased expression of FABP4 mRNA (PMID 33865937)
- [bisphenol S co-treated with Dexamethasone co-treated with 1-Methyl-3-isobutylxanthine co-treated with INS protein] results in increased expression of FABP4 protein (PMID 33865937)
- cordycepin inhibits the reaction [[Dexamethasone co-treated with Insulin co-treated with Indomethacin co-treated with 1-Methyl-3-isobutylxanthine] results in increased expression of FABP4 mRNA] (PMID 34575692)
- [Corticosterone co-treated with Rosiglitazone co-treated with 1-Methyl-3-isobutylxanthine co-treated with INS protein] results in increased expression of FABP4 protein (PMID 29782964)
- Corticosterone inhibits the reaction [[Dexamethasone co-treated with Rosiglitazone co-treated with 1-Methyl-3-isobutylxanthine co-treated with INS protein] results in increased expression of FABP4 protein] (PMID 29782964)
- cyclohexylphenylketone inhibits the reaction [[Dexamethasone co-treated with Rosiglitazone co-treated with 1-Methyl-3-isobutylxanthine co-treated with INS protein] results in increased expression of FABP4 protein] (PMID 29782964)
- [Cyproterone Acetate co-treated with Rosiglitazone co-treated with 1-Methyl-3-isobutylxanthine co-treated with INS protein] results in increased expression of FABP4 protein (PMID 29782964)
- Cyproterone Acetate inhibits the reaction [[Dexamethasone co-treated with Rosiglitazone co-treated with 1-Methyl-3-isobutylxanthine co-treated with INS protein] results in increased expression of FABP4 protein] (PMID 29782964)
- [dexamethasone 21-phosphate co-treated with Rosiglitazone co-treated with 1-Methyl-3-isobutylxanthine co-treated with INS protein] results in increased expression of FABP4 protein (PMID 29782964)
- [Dexamethasone co-treated with 1-Methyl-3-isobutylxanthine co-treated with INS protein] results in increased expression of FABP4 mRNA (PMID 31016361, 34864131)
- [Dexamethasone co-treated with Insulin co-treated with Indomethacin co-treated with 1-Methyl-3-isobutylxanthine] results in increased expression of FABP4 mRNA (PMID 34575692)
- [Dexamethasone co-treated with Rosiglitazone co-treated with 1-Methyl-3-isobutylxanthine co-treated with INS protein] results in increased expression of FABP4 protein (PMID 29782964)
- Dichlorodiphenyl Dichloroethylene promotes the reaction [[1-Methyl-3-isobutylxanthine co-treated with Dexamethasone co-treated with INS protein] results in increased expression of FABP4 mRNA] (PMID 26200599)
- Diethylhexyl Phthalate promotes the reaction [[Dexamethasone co-treated with 1-Methyl-3-isobutylxanthine co-treated with INS protein] results in increased expression of FABP4 mRNA] (PMID 34864131)
- diethyl sulfate inhibits the reaction [[Dexamethasone co-treated with Rosiglitazone co-treated with 1-Methyl-3-isobutylxanthine co-treated with INS protein] results in increased expression of FABP4 protein] (PMID 29782964)
- dioxybenzone promotes the reaction [[Glucose co-treated with Dexamethasone co-treated with 1-Methyl-3-isobutylxanthine co-treated with INS1 protein] results in increased expression of FABP4 mRNA] (PMID 32407875)
- Equilin inhibits the reaction [[Dexamethasone co-treated with Rosiglitazone co-treated with 1-Methyl-3-isobutylxanthine co-treated with INS protein] results in increased expression of FABP4 protein] (PMID 29782964)
- [Glucose co-treated with Dexamethasone co-treated with 1-Methyl-3-isobutylxanthine co-treated with INS1 protein] results in increased expression of FABP4 mRNA (PMID 32407875)
- [INS protein co-treated with 1-Methyl-3-isobutylxanthine co-treated with Dexamethasone co-treated with Rosiglitazone co-treated with bisphenol AF] results in increased expression of FABP4 mRNA (PMID 31596606)
- [INS protein co-treated with 1-Methyl-3-isobutylxanthine co-treated with Dexamethasone co-treated with Rosiglitazone] results in increased expression of FABP4 mRNA (PMID 31596606)
- [INS protein co-treated with 1-Methyl-3-isobutylxanthine co-treated with Dexamethasone co-treated with Rosiglitazone] results in increased expression of FABP4 protein (PMID 31596606)
- [INS protein co-treated with Dexamethasone co-treated with 1-Methyl-3-isobutylxanthine co-treated with Indomethacin] results in increased expression of FABP4 mRNA (PMID 28628672)
- [Melengestrol Acetate co-treated with Rosiglitazone co-treated with 1-Methyl-3-isobutylxanthine co-treated with INS protein] results in increased expression of FABP4 protein (PMID 29782964)
- [Mifepristone co-treated with Rosiglitazone co-treated with 1-Methyl-3-isobutylxanthine co-treated with INS protein] results in increased expression of FABP4 protein (PMID 29782964)
- Mifepristone inhibits the reaction [[Dexamethasone co-treated with Rosiglitazone co-treated with 1-Methyl-3-isobutylxanthine co-treated with INS protein] results in increased expression of FABP4 protein] (PMID 29782964)
- N-dichlorofluoromethylthio-N',N'-dimethyl-N-p-tolylsulfamide inhibits the reaction [[Dexamethasone co-treated with Rosiglitazone co-treated with 1-Methyl-3-isobutylxanthine co-treated with INS protein] results in increased expression of FABP4 protein] (PMID 29782964)
- Norethindrone inhibits the reaction [[Dexamethasone co-treated with Rosiglitazone co-treated with 1-Methyl-3-isobutylxanthine co-treated with INS protein] results in increased expression of FABP4 protein] (PMID 29782964)
- [Norgestrel co-treated with Rosiglitazone co-treated with 1-Methyl-3-isobutylxanthine co-treated with INS protein] results in increased expression of FABP4 protein (PMID 29782964)
- Norgestrel inhibits the reaction [[Dexamethasone co-treated with Rosiglitazone co-treated with 1-Methyl-3-isobutylxanthine co-treated with INS protein] results in increased expression of FABP4 protein] (PMID 29782964)
- octocrylene promotes the reaction [[Dexamethasone co-treated with 1-Methyl-3-isobutylxanthine co-treated with INS protein] results in increased expression of FABP4 mRNA] (PMID 34864131)
- oxybenzone promotes the reaction [[Dexamethasone co-treated with 1-Methyl-3-isobutylxanthine co-treated with INS protein] results in increased expression of FABP4 mRNA] (PMID 34864131)
- oxybenzone promotes the reaction [[Glucose co-treated with Dexamethasone co-treated with 1-Methyl-3-isobutylxanthine co-treated with INS1 protein] results in increased expression of FABP4 mRNA] (PMID 32407875)
- [Prednisone co-treated with Rosiglitazone co-treated with 1-Methyl-3-isobutylxanthine co-treated with INS protein] results in increased expression of FABP4 protein (PMID 29782964)
- [Rosiglitazone co-treated with 1-Methyl-3-isobutylxanthine co-treated with Dexamethasone co-treated with Indomethacin co-treated with INS protein] results in increased expression of FABP4 mRNA (PMID 23086663)
- [Rosiglitazone co-treated with Dexamethasone co-treated with 1-Methyl-3-isobutylxanthine co-treated with INS protein] results in increased expression of FABP4 mRNA (PMID 20206132, 33865937)
- [Rosiglitazone co-treated with Dexamethasone co-treated with 1-Methyl-3-isobutylxanthine co-treated with INS protein] results in increased expression of FABP4 protein (PMID 33865937)
- [Rosiglitazone co-treated with TF protein co-treated with INS protein co-treated with Dexamethasone co-treated with 1-Methyl-3-isobutylxanthine co-treated with Hydrocortisone co-treated with Triiodothyronine] results in increased expression of FABP4 mRNA (PMID 33476690)
- Rosmarinic Acid inhibits the reaction [[Rosiglitazone co-treated with TF protein co-treated with INS protein co-treated with Dexamethasone co-treated with 1-Methyl-3-isobutylxanthine co-treated with Hydrocortisone co-treated with Triiodothyronine] results in increased expression of FABP4 mRNA] (PMID 33476690)
- Spironolactone inhibits the reaction [[Dexamethasone co-treated with Rosiglitazone co-treated with 1-Methyl-3-isobutylxanthine co-treated with INS protein] results in increased expression of FABP4 protein] (PMID 29782964)
- T 0070907 inhibits the reaction [[Rosiglitazone co-treated with 1-Methyl-3-isobutylxanthine co-treated with Dexamethasone co-treated with Indomethacin co-treated with INS protein] results in increased expression of FABP4 mRNA] (PMID 23086663)
- T 0070907 inhibits the reaction [[triflumizol co-treated with 1-Methyl-3-isobutylxanthine co-treated with Dexamethasone co-treated with Indomethacin co-treated with INS protein] results in increased expression of FABP4 mRNA] (PMID 23086663)
- TGFB1 protein inhibits the reaction [[Rosiglitazone co-treated with Dexamethasone co-treated with 1-Methyl-3-isobutylxanthine co-treated with INS protein] results in increased expression of FABP4 mRNA] (PMID 20206132)
- thiocarbohydrazide inhibits the reaction [[Dexamethasone co-treated with Rosiglitazone co-treated with 1-Methyl-3-isobutylxanthine co-treated with INS protein] results in increased expression of FABP4 protein] (PMID 29782964)
- [Triamcinolone co-treated with Rosiglitazone co-treated with 1-Methyl-3-isobutylxanthine co-treated with INS protein] results in increased expression of FABP4 protein (PMID 29782964)
- [triflumizol co-treated with 1-Methyl-3-isobutylxanthine co-treated with Dexamethasone co-treated with Indomethacin co-treated with INS protein] results in increased expression of FABP4 mRNA (PMID 23086663)
- [Vitamin D co-treated with bisphenol A co-treated with 1-Methyl-3-isobutylxanthine co-treated with Dexamethasone co-treated with INS protein] results in increased expression of FABP4 protein (PMID 33836827)
- [INS protein co-treated with Dexamethasone co-treated with 1-Methyl-3-isobutylxanthine co-treated with Indomethacin] results in increased expression of FABP5 mRNA (PMID 28628672)
- [INS protein co-treated with Dexamethasone co-treated with 1-Methyl-3-isobutylxanthine co-treated with Indomethacin] results in increased expression of FADS1 mRNA (PMID 28628672)
- [INS protein co-treated with Dexamethasone co-treated with 1-Methyl-3-isobutylxanthine co-treated with Indomethacin co-treated with bisphenol F] results in increased expression of FADS2 mRNA (PMID 28628672)
- [INS protein co-treated with Dexamethasone co-treated with 1-Methyl-3-isobutylxanthine co-treated with Indomethacin co-treated with bisphenol S] results in increased expression of FADS3 mRNA (PMID 28628672)
- [INS protein co-treated with Dexamethasone co-treated with 1-Methyl-3-isobutylxanthine co-treated with Indomethacin co-treated with bisphenol A] results in decreased expression of FAH mRNA (PMID 28628672)
- [INS protein co-treated with Dexamethasone co-treated with 1-Methyl-3-isobutylxanthine co-treated with Indomethacin co-treated with bisphenol F] results in increased expression of FAM114A2 mRNA (PMID 28628672)
- [INS protein co-treated with Dexamethasone co-treated with 1-Methyl-3-isobutylxanthine co-treated with Indomethacin co-treated with bisphenol A] results in decreased expression of FAM120A mRNA (PMID 28628672)
- [INS protein co-treated with Dexamethasone co-treated with 1-Methyl-3-isobutylxanthine co-treated with Indomethacin co-treated with bisphenol F] results in decreased expression of FAM120A mRNA (PMID 28628672)
- [INS protein co-treated with Dexamethasone co-treated with 1-Methyl-3-isobutylxanthine co-treated with Indomethacin co-treated with bisphenol S] results in decreased expression of FAM120A mRNA (PMID 28628672)
- [INS protein co-treated with Dexamethasone co-treated with 1-Methyl-3-isobutylxanthine co-treated with Indomethacin co-treated with bisphenol F] results in decreased expression of FAM120B mRNA (PMID 28628672)
- [INS protein co-treated with Dexamethasone co-treated with 1-Methyl-3-isobutylxanthine co-treated with Indomethacin co-treated with bisphenol S] results in decreased expression of FAM120B mRNA (PMID 28628672)
- [INS protein co-treated with Dexamethasone co-treated with 1-Methyl-3-isobutylxanthine co-treated with Indomethacin co-treated with bisphenol S] results in decreased expression of FAM133B mRNA (PMID 28628672)
- [INS protein co-treated with Dexamethasone co-treated with 1-Methyl-3-isobutylxanthine co-treated with Indomethacin co-treated with bisphenol F] results in decreased expression of FAM156A mRNA (PMID 28628672)
- [INS protein co-treated with Dexamethasone co-treated with 1-Methyl-3-isobutylxanthine co-treated with Indomethacin co-treated with bisphenol F] results in decreased expression of FAM162A mRNA (PMID 28628672)
- [INS protein co-treated with Dexamethasone co-treated with 1-Methyl-3-isobutylxanthine co-treated with Indomethacin co-treated with bisphenol S] results in increased expression of FAM162A mRNA (PMID 28628672)
- [INS protein co-treated with Dexamethasone co-treated with 1-Methyl-3-isobutylxanthine co-treated with Indomethacin co-treated with bisphenol S] results in increased expression of FAM171A1 mRNA (PMID 28628672)
- [INS protein co-treated with Dexamethasone co-treated with 1-Methyl-3-isobutylxanthine co-treated with Indomethacin co-treated with bisphenol F] results in increased expression of FAM171B mRNA (PMID 28628672)
- [INS protein co-treated with Dexamethasone co-treated with 1-Methyl-3-isobutylxanthine co-treated with Indomethacin co-treated with bisphenol A] results in increased expression of FAM199X mRNA (PMID 28628672)
- [INS protein co-treated with Dexamethasone co-treated with 1-Methyl-3-isobutylxanthine co-treated with Indomethacin co-treated with bisphenol F] results in increased expression of FAM199X mRNA (PMID 28628672)
- [INS protein co-treated with Dexamethasone co-treated with 1-Methyl-3-isobutylxanthine co-treated with Indomethacin co-treated with bisphenol F] results in decreased expression of FAM20C mRNA (PMID 28628672)
- [INS protein co-treated with Dexamethasone co-treated with 1-Methyl-3-isobutylxanthine co-treated with Indomethacin co-treated with bisphenol A] results in increased expression of FAM210B mRNA (PMID 28628672)
- [INS protein co-treated with Dexamethasone co-treated with 1-Methyl-3-isobutylxanthine co-treated with Indomethacin co-treated with bisphenol F] results in decreased expression of FAM219B mRNA (PMID 28628672)
- [INS protein co-treated with Dexamethasone co-treated with 1-Methyl-3-isobutylxanthine co-treated with Indomethacin co-treated with bisphenol F] results in increased expression of FAM222A mRNA (PMID 28628672)
- [INS protein co-treated with Dexamethasone co-treated with 1-Methyl-3-isobutylxanthine co-treated with Indomethacin co-treated with bisphenol F] results in increased expression of FAM234B mRNA (PMID 28628672)
- [INS protein co-treated with Dexamethasone co-treated with 1-Methyl-3-isobutylxanthine co-treated with Indomethacin co-treated with bisphenol A] results in increased expression of FAM241A mRNA (PMID 28628672)
- [INS protein co-treated with Dexamethasone co-treated with 1-Methyl-3-isobutylxanthine co-treated with Indomethacin co-treated with bisphenol F] results in increased expression of FAM241A mRNA (PMID 28628672)
- [INS protein co-treated with Dexamethasone co-treated with 1-Methyl-3-isobutylxanthine co-treated with Indomethacin co-treated with bisphenol F] results in decreased expression of FAM32A mRNA (PMID 28628672)
- [INS protein co-treated with Dexamethasone co-treated with 1-Methyl-3-isobutylxanthine co-treated with Indomethacin co-treated with bisphenol A] results in increased expression of FAM50B mRNA (PMID 28628672)
- [INS protein co-treated with Dexamethasone co-treated with 1-Methyl-3-isobutylxanthine co-treated with Indomethacin co-treated with bisphenol S] results in increased expression of FAM76A mRNA (PMID 28628672)
- [INS protein co-treated with Dexamethasone co-treated with 1-Methyl-3-isobutylxanthine co-treated with Indomethacin co-treated with bisphenol F] results in increased expression of FAM78A mRNA (PMID 28628672)
- [INS protein co-treated with Dexamethasone co-treated with 1-Methyl-3-isobutylxanthine co-treated with Indomethacin co-treated with bisphenol A] results in increased expression of FAM83H mRNA (PMID 28628672)
- [INS protein co-treated with Dexamethasone co-treated with 1-Methyl-3-isobutylxanthine co-treated with Indomethacin co-treated with bisphenol S] results in increased expression of FAM83H mRNA (PMID 28628672)
- [INS protein co-treated with Dexamethasone co-treated with 1-Methyl-3-isobutylxanthine co-treated with Indomethacin co-treated with bisphenol S] results in decreased expression of FAM91A1 mRNA (PMID 28628672)
- [INS protein co-treated with Dexamethasone co-treated with 1-Methyl-3-isobutylxanthine co-treated with Indomethacin co-treated with bisphenol F] results in increased expression of FAM98C mRNA (PMID 28628672)
- [INS protein co-treated with Dexamethasone co-treated with 1-Methyl-3-isobutylxanthine co-treated with Indomethacin co-treated with bisphenol S] results in decreased expression of FAN1 mRNA (PMID 28628672)
- [INS protein co-treated with Dexamethasone co-treated with 1-Methyl-3-isobutylxanthine co-treated with Indomethacin co-treated with bisphenol S] results in decreased expression of FANCI mRNA (PMID 28628672)
- [INS protein co-treated with Dexamethasone co-treated with 1-Methyl-3-isobutylxanthine co-treated with Indomethacin co-treated with bisphenol A] results in decreased expression of FAP mRNA (PMID 28628672)
